Endosome
Signalling relations curated in SPIKE. Organism: Homo sapiens.
early and late endosomes

- Downstream: Endosome activates (+) the regulation of Amphisome by Autophagosome, acting on Autophagosome. Endosome fuses with autophagosome to form amphisome [Simonsen 2009, PMID 19797076]
- Interacts with: FYCO1 [PMID 20100911]; RAB5A [PMID 10332741]; RAB4A [PMID 10332741]; hVps34 Complex II [PMID 18843052, 19223761]; hVPs34 Complex III [PMID 19270693, 19270696]; RAB7A [PMID 10332741]